Curated chemical-gene interactions, Comparative Toxicogenomics Database
Organism: Grapholita molesta

Interactions in context:
- GSTD1 protein results in increased degradation of the compound (PMID 30387866)

Compound: butyl caprylate (MeSH C046398)
